MNXR186865: reaction in the MetaNetX namespace

Reaction: hn (MNXM162292) + a dimer of non-adjacent 2'-deoxycytidines in DNA (MNXM743870) = 2 DNA-Cytosines (MNXM511576)
Not balanced or not checked.
Compounds:
- hn (MNXM162292; keggC:C00205)
- a dimer of non-adjacent 2'-deoxycytidines in DNA (MNXM743870; metacycM:DNA-deoxycytidine-dimer), C18H22N6O20P4*4, charge -4, SMILES [*]OP(=O)([O-])OC[C@H]1O[C@@H](N2C(=O)N=C(N)C3C2C2C(N)=NC(=O)N([C@H]4C[C@H](OP(=O)([O-])O[*])[C@@H](COP(=O)([O-])O[*])O4)C32)C[C@@H]1OP(=O)([O-])O[*]
- DNA-Cytosines (MNXM511576; seedM:cpd26892), C9H11N3O10P2*2, charge -2, SMILES [*]OP(=O)([O-])OC[C@H]1O[C@@H](N2C=CC(N)=NC2=O)C[C@@H]1OP(=O)([O-])O[*]

The same reaction in each source database:
- ModelSEED rxn46417: hn + DNA-deoxycytidine-dimer = 2 DNA-Cytosines
